Cell Envelope Biosynthesis in Escherichia coli W
Subsystem of iWFL_1372, a genome-scale metabolic model of Escherichia coli W. It holds 132 reactions and 49 genes.

- Acetoacetyl-ACP + H+ + NADPH <=> (3R)-3-Hydroxyacyl-[acyl-carrier protein] + NADP+ in the cytosol. 3-oxoacyl-[acyl-carrier-protein] reductase (n-C4:0) (EC 1.1.1.100), encoded by fabG. MetaNetX MNXR94950.
- (3R)-3-Hydroxyacyl-[acyl-carrier protein] => But-2-enoyl-[acyl-carrier protein] + H2O in the cytosol. 3-hydroxyacyl-[acyl-carrier-protein] dehydratase (n-C4:0) (EC 4.2.1.58), encoded by fabA or fabZ. MetaNetX MNXR94885.
- But-2-enoyl-[acyl-carrier protein] + H+ + NADH => Butyryl-ACP (n-C4:0ACP) + NAD+ in the cytosol. Enoyl-[acyl-carrier-protein] reductase (NADH) (n-C4:0) (EC 2.3.1.-), encoded by fabI. MetaNetX MNXR97863.
- Butyryl-ACP (n-C4:0ACP) + H+ + Malonyl-[acyl-carrier protein] => 3-Oxohexanoyl-[acyl-carrier protein] + Acyl carrier protein + CO2 in the cytosol. 3-oxoacyl-[acyl-carrier-protein] synthase (n-C6:0) (EC 2.3.1.86), encoded by fabF or fabB. MetaNetX MNXR94963.
- 3-Oxohexanoyl-[acyl-carrier protein] + H+ + NADPH <=> (R)-3-Hydroxyhexanoyl-[acyl-carrier protein] + NADP+ in the cytosol. 3-oxoacyl-[acyl-carrier-protein] reductase (n-C6:0) (EC 2.3.1.86, 2.3.1.-, 2.3.1.85, 1.1.1.100), encoded by fabG. KEGG R04953; MetaNetX MNXR94952.
- (R)-3-Hydroxyhexanoyl-[acyl-carrier protein] => H2O + Trans-Hex-2-enoyl-[acyl-carrier protein] in the cytosol. 3-hydroxyacyl-[acyl-carrier-protein] dehydratase (n-C6:0) (EC 2.3.1.85, 4.2.1.58, 2.3.1.86, 4.2.1.59, 2.3.1.-), encoded by fabA or fabZ. KEGG R04954; MetaNetX MNXR94887.
- H+ + NADH + Trans-Hex-2-enoyl-[acyl-carrier protein] => Hexanoyl-ACP (n-C6:0ACP) + NAD+ in the cytosol. Enoyl-[acyl-carrier-protein] reductase (NADH) (n-C6:0) (EC 2.3.1.-), encoded by fabI. MetaNetX MNXR97865.
- H+ + Hexanoyl-ACP (n-C6:0ACP) + Malonyl-[acyl-carrier protein] => 3-Oxooctanoyl-[acyl-carrier protein] + Acyl carrier protein + CO2 in the cytosol. 3-oxoacyl-[acyl-carrier-protein] synthase (n-C8:0) (EC 2.3.1.86), encoded by fabB or fabF. MetaNetX MNXR94964.
- 3-Oxooctanoyl-[acyl-carrier protein] + H+ + NADPH <=> (R)-3-Hydroxyoctanoyl-[acyl-carrier protein] + NADP+ in the cytosol. 3-oxoacyl-[acyl-carrier-protein] reductase (n-C8:0) (EC 2.3.1.86, 2.3.1.-, 2.3.1.85, 1.1.1.100), encoded by fabG. KEGG R04536; MetaNetX MNXR94953.
- (R)-3-Hydroxyoctanoyl-[acyl-carrier protein] => H2O + Trans-Oct-2-enoyl-[acyl-carrier protein] in the cytosol. 3-hydroxyacyl-[acyl-carrier-protein] dehydratase (n-C8:0) (EC 2.3.1.85, 4.2.1.58, 2.3.1.86, 4.2.1.61, 4.2.1.59, 2.3.1.-), encoded by fabA or fabZ. KEGG R04537; MetaNetX MNXR94888.
- H+ + NADH + Trans-Oct-2-enoyl-[acyl-carrier protein] => NAD+ + Octanoyl-ACP (n-C8:0ACP) in the cytosol. Enoyl-[acyl-carrier-protein] reductase (NADH) (n-C8:0) (EC 2.3.1.-), encoded by fabI. MetaNetX MNXR97867.
- H+ + Malonyl-[acyl-carrier protein] + Octanoyl-ACP (n-C8:0ACP) => 3-Oxodecanoyl-[acyl-carrier protein] + Acyl carrier protein + CO2 in the cytosol. 3-oxoacyl-[acyl-carrier-protein] synthase (n-C10:0) (EC 2.3.1.86), encoded by fabB or fabF. MetaNetX MNXR94954.
- 3-Oxodecanoyl-[acyl-carrier protein] + H+ + NADPH <=> (R)-3-Hydroxydecanoyl-[acyl-carrier protein] + NADP+ in the cytosol. 3-oxoacyl-[acyl-carrier-protein] reductase (n-C10:0) (EC 2.3.1.86, 2.3.1.-, 2.3.1.85, 1.1.1.100), encoded by fabG. KEGG R04534; MetaNetX MNXR94941.
- (R)-3-Hydroxydecanoyl-[acyl-carrier protein] => H2O + Trans-Dec-2-enoyl-[acyl-carrier protein] in the cytosol. 3-hydroxyacyl-[acyl-carrier-protein] dehydratase (n-C10:0) (EC 2.3.1.85, 4.2.1.58, 4.2.1.60, 2.3.1.86, 4.2.1.61, 4.2.1.59, 2.3.1.-), encoded by fabA or fabZ. KEGG R04535; MetaNetX MNXR94876.
- H+ + NADH + Trans-Dec-2-enoyl-[acyl-carrier protein] => Decanoyl-ACP (n-C10:0ACP) + NAD+ in the cytosol. Enoyl-[acyl-carrier-protein] reductase (NADH) (n-C10:0) (EC 2.3.1.-), encoded by fabI. MetaNetX MNXR97845.
- Decanoyl-ACP (n-C10:0ACP) + H+ + Malonyl-[acyl-carrier protein] => 3-Oxododecanoyl-[acyl-carrier protein] + Acyl carrier protein + CO2 in the cytosol. 3-oxoacyl-[acyl-carrier-protein] synthase (n-C12:0) (EC 2.3.1.86), encoded by fabF or fabB. MetaNetX MNXR94955.
- 3-Oxododecanoyl-[acyl-carrier protein] + H+ + NADPH <=> (R)-3-Hydroxydodecanoyl-[acyl-carrier protein] + NADP+ in the cytosol. 3-oxoacyl-[acyl-carrier-protein] reductase (n-C12:0) (EC 2.3.1.86, 2.3.1.-, 2.3.1.85, 1.1.1.100), encoded by fabG. KEGG R04964; MetaNetX MNXR94942.
- (R)-3-Hydroxydodecanoyl-[acyl-carrier protein] => H2O + Trans-Dodec-2-enoyl-[acyl-carrier protein] in the cytosol. 3-hydroxyacyl-[acyl-carrier-protein] dehydratase (n-C12:0) (EC 2.3.1.85, 4.2.1.58, 4.2.1.60, 2.3.1.86, 4.2.1.61, 4.2.1.59, 2.3.1.-), encoded by fabZ or fabA. KEGG R04965; MetaNetX MNXR94877.
- H+ + NADH + Trans-Dodec-2-enoyl-[acyl-carrier protein] => Dodecanoyl-ACP (n-C12:0ACP) + NAD+ in the cytosol. Enoyl-[acyl-carrier-protein] reductase (NADH) (n-C12:0) (EC 2.3.1.-), encoded by fabI. MetaNetX MNXR97847.
- Dodecanoyl-ACP (n-C12:0ACP) + H+ + Malonyl-[acyl-carrier protein] => 3-Oxotetradecanoyl-[acyl-carrier protein] + Acyl carrier protein + CO2 in the cytosol. 3-oxoacyl-[acyl-carrier-protein] synthase (n-C14:0) (EC 2.3.1.86), encoded by fabB or fabF. MetaNetX MNXR94957.
- 3-Oxotetradecanoyl-[acyl-carrier protein] + H+ + NADPH <=> (R)-3-Hydroxytetradecanoyl-[acyl-carrier protein] + NADP+ in the cytosol. 3-oxoacyl-[acyl-carrier-protein] reductase (n-C14:0) (EC 2.3.1.86, 2.3.1.-, 2.3.1.85, 1.1.1.100), encoded by fabG. KEGG R04566; MetaNetX MNXR94944.
- (R)-3-Hydroxytetradecanoyl-[acyl-carrier protein] => H2O + Trans-Tetradec-2-enoyl-[acyl-carrier protein] in the cytosol. 3-hydroxyacyl-[acyl-carrier-protein] dehydratase (n-C14:0) (EC 2.3.1.85, 2.3.1.86, 4.2.1.61, 4.2.1.59, 2.3.1.-), encoded by fabA or fabZ. KEGG R04568; MetaNetX MNXR94879.
- H+ + NADH + Trans-Tetradec-2-enoyl-[acyl-carrier protein] => Myristoyl-ACP (n-C14:0ACP) + NAD+ in the cytosol. Enoyl-[acyl-carrier-protein] reductase (NADH) (n-C14:0) (EC 2.3.1.-), encoded by fabI. MetaNetX MNXR97851.
- H+ + Malonyl-[acyl-carrier protein] + Myristoyl-ACP (n-C14:0ACP) => 3-Oxohexadecanoyl-[acyl-carrier protein] + Acyl carrier protein + CO2 in the cytosol. 3-oxoacyl-[acyl-carrier-protein] synthase (n-C16:0) (EC 2.3.1.86), encoded by fabB or fabF. MetaNetX MNXR94959.
- 3-Oxohexadecanoyl-[acyl-carrier protein] + H+ + NADPH <=> R-3-hydroxypalmitoyl-[acyl-carrier protein] + NADP+ in the cytosol. 3-oxoacyl-[acyl-carrier-protein] reductase (n-C16:0) (EC 2.3.1.86, 2.3.1.-, 2.3.1.85, 1.1.1.100), encoded by fabG. KEGG R04543; MetaNetX MNXR94946.
- R-3-hydroxypalmitoyl-[acyl-carrier protein] => H2O + Trans-Hexadec-2-enoyl-[acyl-carrier protein] in the cytosol. 3-hydroxyacyl-[acyl-carrier-protein] dehydratase (n-C16:0) (EC 2.3.1.85, 2.3.1.86, 4.2.1.61, 4.2.1.59, 2.3.1.-), encoded by fabA or fabZ. KEGG R04544; MetaNetX MNXR94881.
- H+ + NADH + Trans-Hexadec-2-enoyl-[acyl-carrier protein] => NAD+ + Palmitoyl-ACP (n-C16:0ACP) in the cytosol. Enoyl-[acyl-carrier-protein] reductase (NADH) (n-C16:0) (EC 1.3.1.9), encoded by fabI. MetaNetX MNXR97855.
- H+ + Malonyl-[acyl-carrier protein] + Palmitoyl-ACP (n-C16:0ACP) => 3-Oxooctadecanoyl-[acyl-carrier protein] + Acyl carrier protein + CO2 in the cytosol. 3-oxoacyl-[acyl-carrier-protein] synthase (n-C18:0) (EC 2.3.1.41), encoded by fabF or fabB. MetaNetX MNXR94961.
- 3-Oxooctadecanoyl-[acyl-carrier protein] + H+ + NADPH <=> (R)-3-Hydroxyoctadecanoyl-[acyl-carrier protein] + NADP+ in the cytosol. 3-oxoacyl-[acyl-carrier-protein] reductase (n-C18:0) (EC 1.1.1.100), encoded by fabG. MetaNetX MNXR94948.
- (R)-3-Hydroxyoctadecanoyl-[acyl-carrier protein] => H2O + Trans-octadec-2-enoyl-[acyl-carrier protein] in the cytosol. 3-hydroxyacyl-[acyl-carrier-protein] dehydratase (n-C18:0) (EC 4.2.1.61, 4.2.1.-, 2.3.1.-), encoded by fabA or fabZ. KEGG R07764; MetaNetX MNXR94883.
- H+ + NADH + Trans-octadec-2-enoyl-[acyl-carrier protein] => NAD+ + Octadecanoyl-ACP (n-C18:0ACP) in the cytosol. Enoyl-[acyl-carrier-protein] reductase (NADH) (n-C18:0) (EC 1.3.1.9), encoded by fabI. MetaNetX MNXR97859.
- H+ + NADPH + Trans-octadec-2-enoyl-[acyl-carrier protein] => NADP+ + Octadecanoyl-ACP (n-C18:0ACP) in the cytosol. Enoyl-[acyl-carrier-protein] reductase (NADPH) (n-C18:0) (EC 1.3.1.10), encoded by fabI. MetaNetX MNXR97860.
- Acyl carrier protein + ATP + Tetradecanoate (n-C14:0) => AMP + Myristoyl-ACP (n-C14:0ACP) + Diphosphate in the cytosol. Acyl-[acyl-carrier-protein] synthetase (n-C14:0) (EC 6.2.1.20), encoded by aas and acpP. MetaNetX MNXR95138.
- H2O + Myristoyl-ACP (n-C14:0ACP) => Acyl carrier protein + H+ + Tetradecanoate (n-C14:0) in the cytosol. Fatty-acyl-ACP hydrolase (EC 3.1.2.14), encoded by acpH. MetaNetX MNXR99089.
- Acyl carrier protein + ATP + Tetradecenoate (n-C14:1) => AMP + Diphosphate + Cis-tetradec-7-enoyl-[acyl-carrier protein] (n-C14:1) in the cytosol. Acyl-[acyl-carrier-protein] synthetase  (n-C14:1) (EC 6.2.1.20), encoded by aas and acpP. MetaNetX MNXR95141.
- H+ + Malonyl-[acyl-carrier protein] + Cis-tetradec-7-enoyl-[acyl-carrier protein] (n-C14:1) => 3-oxo-cis-palm-9-eoyl-[acyl-carrier protein] + Acyl carrier protein + CO2 in the cytosol. 3-oxoacyl-[acyl-carrier-protein] synthase (n-C16:1) (EC 2.3.1.41), encoded by fabB. MetaNetX MNXR94960.
- 3-oxo-cis-palm-9-eoyl-[acyl-carrier protein] + H+ + NADPH => (R)-3-hydroxy-cis-palm-9-eoyl-[acyl-carrier protein] + NADP+ in the cytosol. 3-oxoacyl-[acyl-carrier-protein] reductase (n-C16:1) (EC 1.1.1.100), encoded by fabG. MetaNetX MNXR94947.
- (R)-3-hydroxy-cis-palm-9-eoyl-[acyl-carrier protein] => H2O + Trans-3-cis-9-palmitoleoyl-[acyl-carrier protein] in the cytosol. 3-hydroxyacyl-[acyl-carrier-protein] dehydratase (n-C16:1) (EC 4.2.1.61), encoded by fabZ or fabA. MetaNetX MNXR94882.
- H+ + NADH + Trans-3-cis-9-palmitoleoyl-[acyl-carrier protein] => Cis-hexadec-9-enoyl-[acyl-carrier protein] (n-C16:1) + NAD+ in the cytosol. Enoyl-[acyl-carrier-protein] reductase (NADH) (n-C16:1) (EC 1.3.1.9), encoded by fabI. MetaNetX MNXR97857.
- H+ + Cis-hexadec-9-enoyl-[acyl-carrier protein] (n-C16:1) + Malonyl-[acyl-carrier protein] => 3-oxo-cis-vacc-11-enoyl-[acyl-carrier protein] + Acyl carrier protein + CO2 in the cytosol. 3-oxoacyl-[acyl-carrier-protein] synthase (n-C18:1) (EC 2.3.1.179), encoded by fabF. MetaNetX MNXR94962.
- 3-oxo-cis-vacc-11-enoyl-[acyl-carrier protein] + H+ + NADPH => (R)-3-hydroxy-cis-vacc-11-enoyl-[acyl-carrier protein] + NADP+ in the cytosol. 3-oxoacyl-[acyl-carrier-protein] reductase (n-C18:1) (EC 1.1.1.100), encoded by fabG. MetaNetX MNXR94949.
- (R)-3-hydroxy-cis-vacc-11-enoyl-[acyl-carrier protein] => H2O + Trans-3-cis-11-vacceoyl-[acyl-carrier protein] in the cytosol. 3-hydroxyacyl-[acyl-carrier-protein] dehydratase (n-C18:1) (EC 4.2.1.61), encoded by fabA or fabZ. MetaNetX MNXR94884.
- H+ + NADH + Trans-3-cis-11-vacceoyl-[acyl-carrier protein] => NAD+ + Cis-octadec-11-enoyl-[acyl-carrier protein] (n-C18:1) in the cytosol. Enoyl-[acyl-carrier-protein] reductase (NADH) (n-C18:1) (EC 1.3.1.9), encoded by fabI. MetaNetX MNXR97861.
- H+ + NADPH + Trans-3-cis-11-vacceoyl-[acyl-carrier protein] => NADP+ + Cis-octadec-11-enoyl-[acyl-carrier protein] (n-C18:1) in the cytosol. Enoyl-[acyl-carrier-protein] reductase (NADPH) (n-C18:1) (EC 1.3.1.10), encoded by fabI. MetaNetX MNXR97862.
- Acyl carrier protein + ATP + Hexadecanoate (n-C16:0) => AMP + Palmitoyl-ACP (n-C16:0ACP) + Diphosphate in the cytosol. Acyl-[acyl-carrier-protein] synthetase  (n-C16:0) (EC 6.2.1.20), encoded by aas and acpP. MetaNetX MNXR95142.
- H2O + Palmitoyl-ACP (n-C16:0ACP) => Acyl carrier protein + H+ + Hexadecanoate (n-C16:0) in the cytosol. Fatty-acyl-ACP hydrolase (EC 3.1.2.14), encoded by acpH. MetaNetX MNXR99097.
- Acyl carrier protein + ATP + Hexadecenoate (n-C16:1) => AMP + Cis-hexadec-9-enoyl-[acyl-carrier protein] (n-C16:1) + Diphosphate in the cytosol. Acyl-[acyl-carrier-protein] synthetase  (n-C16:1), encoded by aas and acpP. MetaNetX MNXR95143.
- H2O + Cis-hexadec-9-enoyl-[acyl-carrier protein] (n-C16:1) => Acyl carrier protein + H+ + Hexadecenoate (n-C16:1) in the cytosol. Fatty-acyl-ACP hydrolase (EC 3.1.2.14), encoded by acpH. MetaNetX MNXR99103.
- Acyl carrier protein + ATP + Octadecenoate (n-C18:1) => AMP + Cis-octadec-11-enoyl-[acyl-carrier protein] (n-C18:1) + Diphosphate in the cytosol. Acyl-[acyl-carrier-protein] synthetase  (n-C18:1), encoded by aas and acpP. MetaNetX MNXR95144.
- Acyl carrier protein + ATP + Octadecanoate (n-C18:0) => AMP + Octadecanoyl-ACP (n-C18:0ACP) + Diphosphate in the cytosol. Acyl-[acyl-carrier-protein] synthetase  (n-C18:0) (EC 6.2.1.20), encoded by aas and acpP. MetaNetX MNXR95145.
- Acyl carrier protein + ATP + Dodecanoate (n-C12:0) => AMP + Dodecanoyl-ACP (n-C12:0ACP) + Diphosphate in the cytosol. Acyl-[acyl-carrier-protein] synthetase  (n-C12:0) (EC 6.2.1.), encoded by aas and acpP. MetaNetX MNXR95146.
- Dodecanoyl-ACP (n-C12:0ACP) + H2O => Acyl carrier protein + Dodecanoate (n-C12:0) + H+ in the cytosol. Fatty-acyl-ACP hydrolase (EC 3.1.2.21), encoded by acpH. MetaNetX MNXR99087.
- Acyl carrier protein + ATP + Decanoate (n-C10:0) => AMP + Decanoyl-ACP (n-C10:0ACP) + Diphosphate in the cytosol. Acyl-[acyl-carrier-protein] synthetase  (n-C10:0) (EC 6.2.1.20), encoded by aas and acpP. MetaNetX MNXR95147.
- Decanoyl-ACP (n-C10:0ACP) + H2O => Acyl carrier protein + Decanoate (n-C10:0) + H+ in the cytosol. Fatty-acyl-ACP hydrolase (EC 3.1.2.21), encoded by acpH. MetaNetX MNXR99086.
- Acyl carrier protein + ATP + Octanoate (n-C8:0) => AMP + Octanoyl-ACP (n-C8:0ACP) + Diphosphate in the cytosol. Acyl-[acyl-carrier-protein] synthetase  (n-C8:0) (EC 6.2.1.), encoded by aas and acpP. MetaNetX MNXR95148.
- H2O + Octanoyl-ACP (n-C8:0ACP) => Acyl carrier protein + H+ + Octanoate (n-C8:0) in the cytosol. Fatty-acyl-ACP hydrolase (EC 3.1.2.21), encoded by acpH. MetaNetX MNXR99125.
- H+ + NADPH + Trans-3-cis-9-palmitoleoyl-[acyl-carrier protein] => Cis-hexadec-9-enoyl-[acyl-carrier protein] (n-C16:1) + NADP+ in the cytosol. Enoyl-[acyl-carrier-protein] reductase (NADPH) (n-C16:1) (EC 1.3.1.10), encoded by fabI. MetaNetX MNXR97858.
- H2O + Cis-tetradec-7-enoyl-[acyl-carrier protein] (n-C14:1) => Acyl carrier protein + H+ + Tetradecenoate (n-C14:1) in the cytosol. Fatty-acyl-ACP hydrolase (EC 3.1.2.14), encoded by acpH. MetaNetX MNXR99093.
- H+ + NADPH + Trans-Hexadec-2-enoyl-[acyl-carrier protein] => NADP+ + Palmitoyl-ACP (n-C16:0ACP) in the cytosol. Enoyl-[acyl-carrier-protein] reductase (NADPH) (n-C16:0) (EC 1.3.1.10), encoded by fabI. MetaNetX MNXR97856.
- H+ + NADPH + Trans-Tetradec-2-enoyl-[acyl-carrier protein] => Myristoyl-ACP (n-C14:0ACP) + NADP+ in the cytosol. Enoyl-[acyl-carrier-protein] reductase (NADPH) (n-C14:0) (EC 2.3.1.86), encoded by fabI. MetaNetX MNXR97852.
- H+ + NADPH + Trans-Dodec-2-enoyl-[acyl-carrier protein] => Dodecanoyl-ACP (n-C12:0ACP) + NADP+ in the cytosol. Enoyl-[acyl-carrier-protein] reductase (NADPH) (n-C12:0) (EC 2.3.1.86), encoded by fabI. MetaNetX MNXR97848.
- H+ + NADPH + Trans-Dec-2-enoyl-[acyl-carrier protein] => Decanoyl-ACP (n-C10:0ACP) + NADP+ in the cytosol. Enoyl-[acyl-carrier-protein] reductase (NADPH) (n-C10:0) (EC 2.3.1.86), encoded by fabI. MetaNetX MNXR97846.
- Trans-Dec-2-enoyl-[acyl-carrier protein] <=> Cis-dec-3-enoyl-[acyl-carrier protein] (n-C10:1) in the cytosol. Trans-2-decenoyl-ACP isomerase, encoded by fabA. MetaNetX MNXR104659.
- Cis-dec-3-enoyl-[acyl-carrier protein] (n-C10:1) + H+ + Malonyl-[acyl-carrier protein] => 3-oxo-cis-dodec-5-enoyl-[acyl-carrier protein] + Acyl carrier protein + CO2 in the cytosol. 3-oxoacyl-[acyl-carrier-protein] synthase (n-C12:1) (EC 2.3.1.41), encoded by fabB. MetaNetX MNXR94956.
- 3-oxo-cis-dodec-5-enoyl-[acyl-carrier protein] + H+ + NADPH => (R)-3-hydroxy-cis-dodec-5-enoyl-[acyl-carrier protein] + NADP+ in the cytosol. 3-oxoacyl-[acyl-carrier-protein] reductase (n-C12:1) (EC 1.1.1.100), encoded by fabG. MetaNetX MNXR94943.
- (R)-3-hydroxy-cis-dodec-5-enoyl-[acyl-carrier protein] => H2O + Trans-3-cis-5-dodecenoyl-[acyl-carrier protein] in the cytosol. 3-hydroxyacyl-[acyl-carrier-protein] dehydratase (n-C12:1) (EC 4.2.1.61), encoded by fabZ or fabA. MetaNetX MNXR94878.
- H+ + NADH + Trans-3-cis-5-dodecenoyl-[acyl-carrier protein] => Cis-dodec-5-enoyl-[acyl-carrier protein] (n-C12:1) + NAD+ in the cytosol. Enoyl-[acyl-carrier-protein] reductase (NADH) (n-C12:1) (EC 1.3.1.9), encoded by fabI. MetaNetX MNXR97849.
- Cis-dodec-5-enoyl-[acyl-carrier protein] (n-C12:1) + H+ + Malonyl-[acyl-carrier protein] => 3-oxo-cis-myristol-7-eoyl-[acyl-carrier protein] + Acyl carrier protein + CO2 in the cytosol. 3-oxoacyl-[acyl-carrier-protein] synthase (n-C14:1) (EC 2.3.1.41), encoded by fabB. MetaNetX MNXR94958.
- 3-oxo-cis-myristol-7-eoyl-[acyl-carrier protein] + H+ + NADPH => (R)-3-hydroxy-cis-myristol-7-eoyl-[acyl-carrier protein] + NADP+ in the cytosol. 3-oxoacyl-[acyl-carrier-protein] reductase (n-C14:1) (EC 1.1.1.100), encoded by fabG. MetaNetX MNXR94945.
- (R)-3-hydroxy-cis-myristol-7-eoyl-[acyl-carrier protein] => H2O + Trans-3-cis-7-myristoleoyl-[acyl-carrier protein] in the cytosol. 3-hydroxyacyl-[acyl-carrier-protein] dehydratase (n-C14:1) (EC 4.2.1.61), encoded by fabA or fabZ. MetaNetX MNXR94880.
- H+ + NADH + Trans-3-cis-7-myristoleoyl-[acyl-carrier protein] => NAD+ + Cis-tetradec-7-enoyl-[acyl-carrier protein] (n-C14:1) in the cytosol. Enoyl-[acyl-carrier-protein] reductase (NADH) (n-C14:1) (EC 1.3.1.9), encoded by fabI. MetaNetX MNXR97853.
- H+ + NADPH + Trans-3-cis-7-myristoleoyl-[acyl-carrier protein] => NADP+ + Cis-tetradec-7-enoyl-[acyl-carrier protein] (n-C14:1) in the cytosol. Enoyl-[acyl-carrier-protein] reductase (NADPH) (n-C14:1) (EC 1.3.1.10), encoded by fabI. MetaNetX MNXR97854.
- H+ + NADPH + Trans-3-cis-5-dodecenoyl-[acyl-carrier protein] => Cis-dodec-5-enoyl-[acyl-carrier protein] (n-C12:1) + NADP+ in the cytosol. Enoyl-[acyl-carrier-protein] reductase (NADPH) (n-C12:1) (EC 1.3.1.10), encoded by fabI. MetaNetX MNXR97850.
- H+ + NADPH + Trans-Oct-2-enoyl-[acyl-carrier protein] => NADP+ + Octanoyl-ACP (n-C8:0ACP) in the cytosol. Enoyl-[acyl-carrier-protein] reductase (NADPH) (n-C8:0) (EC 2.3.1.86), encoded by fabI. MetaNetX MNXR97868.
- H+ + NADPH + Trans-Hex-2-enoyl-[acyl-carrier protein] => Hexanoyl-ACP (n-C6:0ACP) + NADP+ in the cytosol. Enoyl-[acyl-carrier-protein] reductase (NADPH) (n-C6:0) (EC 2.3.1.86), encoded by fabI. MetaNetX MNXR97866.
- But-2-enoyl-[acyl-carrier protein] + H+ + NADPH => Butyryl-ACP (n-C4:0ACP) + NADP+ in the cytosol. Enoyl-[acyl-carrier-protein] reductase (NADPH) (n-C4:0) (EC 2.3.1.86), encoded by fabI. MetaNetX MNXR97864.
- 2 D-Alanine + ATP <=> ADP + D-Alanyl-D-alanine + H+ + Phosphate in the cytosol. D-alanine-D-alanine ligase (reversible) (EC 6.3.2.4), encoded by ddlA or ddlB. Rhea 11226, 11224; KEGG R01150; MetaNetX MNXR95678.
- D-Alanyl-D-alanine + ATP + UDP-N-acetylmuramoyl-L-alanyl-D-gamma-glutamyl-meso-2,6-diaminopimelate => ADP + H+ + Phosphate + UDP-N-acetylmuramoyl-L-alanyl-D-glutamyl-meso-2,6-diaminopimeloyl-D-alanyl-D-alanine in the cytosol. UDP-N-acetylmuramoyl-L-alanyl-D-glutamyl-meso-2,6-diaminopimeloyl-D-alanyl-D-alanine synthetase (EC 6.3.2.10), encoded by murF. MetaNetX MNXR105094.
- Undecaprenyl phosphate + UDP-N-acetylmuramoyl-L-alanyl-D-glutamyl-meso-2,6-diaminopimeloyl-D-alanyl-D-alanine => Undecaprenyl-diphospho-N-acetylmuramoyl-L-alanyl-D-glutamyl-meso-2,6-diaminopimeloyl-D-alanyl-D-alanine + UMP in the cytosol. Phospho-N-acetylmuramoyl-pentapeptide-transferase (meso-2,6-diaminopimelate) (EC 2.7.8.13), encoded by mraY. MetaNetX MNXR102373.
- UDP-N-acetyl-D-glucosamine + Undecaprenyl-diphospho-N-acetylmuramoyl-L-alanyl-D-glutamyl-meso-2,6-diaminopimeloyl-D-alanyl-D-alanine => H+ + Undecaprenyl-diphospho-N-acetylmuramoyl-(N-acetylglucosamine)-L-ala-D-glu-meso-2,6-diaminopimeloyl-D-ala-D-ala + UDP in the cytosol. UDP-N-acetylglucosamine-N-acetylmuramyl-(pentapeptide)pyrophosphoryl-undecaprenol N-acetylglucosamine transferase (EC 2.4.1.227), encoded by murG. Rhea 31228, 31227; KEGG R05032, R06174; MetaNetX MNXR139325.
- Ethanolamine => Acetaldehyde + Ammonium in the cytosol. Ethanolamine ammonia-lyase (EC 4.3.1.7), encoded by eutC and eutB. Rhea 15313, 15314; KEGG R00749; MetaNetX MNXR97968.
- ATP [cytosol] + CoA [cytosol] + Decanoate (n-C10:0) [periplasm] + H+ [periplasm] => AMP [cytosol] + Decanoyl-CoA (n-C10:0CoA) [cytosol] + H+ [cytosol] + Diphosphate [cytosol]. Fatty-acid-CoA ligase (decanoate transport via vectoral Co-A coupling), encoded by fadD or fadK. MetaNetX MNXR99142.
- Decanoyl-CoA (n-C10:0CoA) + H2O => CoA + Decanoate (n-C10:0) + H+ in the cytosol. Fatty-acid-CoA thioesterase (decanoate) (EC 3.1.2.2), encoded by tesB. MetaNetX MNXR99127.
- ATP [cytosol] + CoA [cytosol] + Dodecanoate (n-C12:0) [periplasm] + H+ [periplasm] => AMP [cytosol] + Dodecanoyl-CoA (n-C12:0CoA) [cytosol] + H+ [cytosol] + Diphosphate [cytosol]. Fatty-acid-CoA ligase (dodecanoate transport via vectoral Co-A coupling), encoded by fadK or fadD. MetaNetX MNXR99144.
- Dodecanoyl-CoA (n-C12:0CoA) + H2O => CoA + Dodecanoate (n-C12:0) + H+ in the cytosol. Fatty-acid-CoA thioesterase (dodecanoate) (EC 3.1.2.2), encoded by tesB. MetaNetX MNXR99128.
- ATP [cytosol] + CoA [cytosol] + H+ [periplasm] + Tetradecanoate (n-C14:0) [periplasm] => AMP [cytosol] + H+ [cytosol] + Diphosphate [cytosol] + Tetradecanoyl-CoA (n-C14:0CoA) [cytosol]. Fatty-acid-CoA ligase (tetradecanoate transport via vectoral Co-A coupling), encoded by fadK or fadD. MetaNetX MNXR99147.
- H2O + Tetradecanoyl-CoA (n-C14:0CoA) => CoA + H+ + Tetradecanoate (n-C14:0) in the cytosol. Fatty-acid-CoA thioesterase (tetradecanoate) (EC 3.1.2.2), encoded by tesB. MetaNetX MNXR99129.
- ATP [cytosol] + CoA [cytosol] + H+ [periplasm] + Tetradecenoate (n-C14:1) [periplasm] => AMP [cytosol] + H+ [cytosol] + Diphosphate [cytosol] + Tetradecenoyl-CoA (n-C14:1CoA) [cytosol]. Fatty-acid-CoA ligase (tetradecenoate transport via vectoral Co-A coupling), encoded by fadK or fadD. MetaNetX MNXR99149.
- H2O + Tetradecenoyl-CoA (n-C14:1CoA) => CoA + H+ + Tetradecenoate (n-C14:1) in the cytosol. Fatty-acid-CoA thioesterase (tetradecenoate), encoded by tesB. MetaNetX MNXR99130.
- ATP [cytosol] + CoA [cytosol] + H+ [periplasm] + Hexadecanoate (n-C16:0) [periplasm] => AMP [cytosol] + H+ [cytosol] + Palmitoyl-CoA (n-C16:0CoA) [cytosol] + Diphosphate [cytosol]. Fatty-acid-CoA ligase (hexadecanoate transport via vectoral Co-A coupling), encoded by fadK or fadD. Rhea 51716, 51719; MetaNetX MNXR99155.
- H2O + Palmitoyl-CoA (n-C16:0CoA) => CoA + H+ + Hexadecanoate (n-C16:0) in the cytosol. Fatty-acid-CoA thioesterase (hexadecanoate) (EC 3.1.2.22, 3.1.2.2), encoded by tesB. Rhea 16648, 16645; KEGG R01274; MetaNetX MNXR99131.
- ATP [cytosol] + CoA [cytosol] + H+ [periplasm] + Hexadecenoate (n-C16:1) [periplasm] => AMP [cytosol] + H+ [cytosol] + Hexadecenoyl-CoA (n-C16:1CoA) [cytosol] + Diphosphate [cytosol]. Fatty-acid-CoA ligase (hexadecenoate transport via vectoral Co-A coupling), encoded by fadD or fadK. MetaNetX MNXR99158.
- H2O + Hexadecenoyl-CoA (n-C16:1CoA) => CoA + H+ + Hexadecenoate (n-C16:1) in the cytosol. Fatty-acid-CoA thioesterase (hexadecenoate), encoded by tesB. MetaNetX MNXR99132.
- ATP [cytosol] + CoA [cytosol] + H+ [periplasm] + Octadecanoate (n-C18:0) [periplasm] => AMP [cytosol] + H+ [cytosol] + Diphosphate [cytosol] + Stearoyl-CoA (n-C18:0CoA) [cytosol]. Fatty-acid-CoA ligase (octadecanoate transport via vectoral Co-A coupling), encoded by fadK or fadD. Rhea 51723, 51720; MetaNetX MNXR99167.
- H2O + Stearoyl-CoA (n-C18:0CoA) => CoA + H+ + Octadecanoate (n-C18:0) in the cytosol. Fatty-acid-CoA thioesterase (octadecanoate) (EC 3.1.2.2), encoded by tesB. Rhea 30142, 30140; KEGG R08174; MetaNetX MNXR99133.
- ATP [cytosol] + CoA [cytosol] + H+ [periplasm] + Octadecenoate (n-C18:1) [periplasm] => AMP [cytosol] + H+ [cytosol] + Octadecenoyl-CoA (n-C18:1CoA) [cytosol] + Diphosphate [cytosol]. Fatty-acid-CoA ligase (octadecenoate transport via vectoral Co-A coupling), encoded by fadD or fadK. MetaNetX MNXR99173.
- H2O + Octadecenoyl-CoA (n-C18:1CoA) => CoA + H+ + Octadecenoate (n-C18:1) in the cytosol. Fatty-acid-CoA thioesterase (octadecenoate), encoded by tesB. MetaNetX MNXR99134.
- ATP [cytosol] + CoA [cytosol] + H+ [periplasm] + Hexanoate (n-C6:0) [periplasm] => AMP [cytosol] + H+ [cytosol] + Hexanoyl-CoA (n-C6:0CoA) [cytosol] + Diphosphate [cytosol]. Fatty-acid-CoA ligase (hexanoate transport via vectoral Co-A coupling), encoded by fadD or fadK. MetaNetX MNXR99204.
- H2O + Hexanoyl-CoA (n-C6:0CoA) => CoA + H+ + Hexanoate (n-C6:0) in the cytosol. Fatty-acid-CoA thioesterase (hexanoate), encoded by tesB. MetaNetX MNXR99139.
- ATP [cytosol] + CoA [cytosol] + H+ [periplasm] + Octanoate (n-C8:0) [periplasm] => AMP [cytosol] + H+ [cytosol] + Octanoyl-CoA (n-C8:0CoA) [cytosol] + Diphosphate [cytosol]. Fatty-acid-CoA ligase (octanoate transport via vectoral Co-A coupling), encoded by fadD or fadK. Rhea 51824, 51825; MetaNetX MNXR99206.
- H2O + Octanoyl-CoA (n-C8:0CoA) => CoA + H+ + Octanoate (n-C8:0) in the cytosol. Fatty-acid-CoA thioesterase (octanoate), encoded by tesB. Rhea 30143, 30144; MetaNetX MNXR99140.
- Acetyl-CoA + D-Glucosamine 1-phosphate => N-Acetyl-D-glucosamine 1-phosphate + CoA + H+ in the cytosol. Glucosamine-1-phosphate N-acetyltransferase (EC 2.3.1.4, 2.3.1.157), encoded by glmU. MetaNetX MNXR99841.
- N-Acetyl-D-glucosamine 1-phosphate + H+ + UTP => Diphosphate + UDP-N-acetyl-D-glucosamine in the cytosol. UDP-N-acetylglucosamine diphosphorylase (EC 2.7.7.23), encoded by glmU. MetaNetX MNXR105033.
- UDP-N-acetyl-D-glucosamine + Undecaprenyl phosphate => UMP + Undecaprenyl diphospho N-acetyl-glucosamine in the cytosol. UDP-N-acetylglucosamine:undecaprenylphosphate N-acetylglucosamine -1-phosphate transferase, encoded by rfe. MetaNetX MNXR95251.
- UDP-N-acetyl-D-mannosaminouronate + Undecaprenyl diphospho N-acetyl-glucosamine => H+ + UDP + Undecaprenyl-diphospho-N-acetylglucosamine-N-acetylmannosaminuronate in the cytosol. UDP-N-acetyl-D-mannosaminuronic acid transferase (EC 2.4.1.180), encoded by rffM. Rhea 28367, 28369; KEGG R04477; MetaNetX MNXR95274.
- DTDP-4-acetamido-4,6-dideoxy-D-galactose + Undecaprenyl-diphospho-N-acetylglucosamine-N-acetylmannosaminuronate => DTDP + H+ + Undecaprenyl-diphospho N-acetylglucosamine-N-acetylmannosaminuronate-N-acetamido-4,6-dideoxy-D-galactose in the cytosol. DTDP-N-4-acetamido-4,6-dideoxy-D-galactose transferase (EC 2.4.1.325), encoded by rffT. MetaNetX MNXR95151.
- UDP-N-acetyl-D-glucosamine <=> UDP-N-acetyl-D-mannosamine in the cytosol. UDP-N-acetylglucosamine 2-epimerase (EC 5.1.3.14), encoded by rffE. Rhea 17214, 17215; KEGG R00420; MetaNetX MNXR141025.
- H2O + 2 NAD+ + UDP-N-acetyl-D-mannosamine => 3 H+ + 2 NADH + UDP-N-acetyl-D-mannosaminouronate in the cytosol. UDP-N-acetyl-D-mannosamine oxidoreductase (EC 1.1.1.336), encoded by rffD. Rhea 25782, 25780; KEGG R03317; MetaNetX MNXR141283.
- Phosphoenolpyruvate + UDP-N-acetyl-D-glucosamine => Phosphate + UDP-N-acetyl-3-O-(1-carboxyvinyl)-D-glucosamine in the cytosol. UDP-N-acetylglucosamine 1-carboxyvinyltransferase (EC 2.5.1.7), encoded by murA. Rhea 18681, 18682; KEGG R00660; MetaNetX MNXR105032.
- H+ + NADPH + UDP-N-acetyl-3-O-(1-carboxyvinyl)-D-glucosamine => NADP+ + UDP-N-acetylmuramate in the cytosol. UDP-N-acetylenolpyruvoylglucosamine reductase (EC 1.3.1.98), encoded by murB. Rhea 12251, 12250; KEGG R03192; MetaNetX MNXR141027.
- L-Alanine + ATP + UDP-N-acetylmuramate => ADP + H+ + Phosphate + UDP-N-acetylmuramoyl-L-alanine in the cytosol. UDP-N-acetylmuramoyl-L-alanine synthetase (EC 6.3.2.8), encoded by murC. Rhea 23372, 23374; KEGG R03193; MetaNetX MNXR141024.
- ATP + D-Glutamate + UDP-N-acetylmuramoyl-L-alanine => ADP + H+ + Phosphate + UDP-N-acetylmuramoyl-L-alanyl-D-glutamate in the cytosol. UDP-N-acetylmuramoyl-L-alanyl-D-glutamate synthetase (EC 6.3.2.9), encoded by murD. Rhea 16430, 16429; KEGG R02783; MetaNetX MNXR105038.
- Meso-2,6-Diaminoheptanedioate + ATP + UDP-N-acetylmuramoyl-L-alanyl-D-glutamate => ADP + H+ + Phosphate + UDP-N-acetylmuramoyl-L-alanyl-D-gamma-glutamyl-meso-2,6-diaminopimelate in the cytosol. UDP-N-acetylmuramoyl-L-alanyl-D-glutamyl-meso-2,6-diaminopimelate synthetase (EC 6.3.2.13), encoded by murE. MetaNetX MNXR105013.
- DTTP + D-Glucose 1-phosphate + H+ => DTDPglucose + Diphosphate in the cytosol. Glucose-1-phosphate thymidylyltransferase (EC 2.7.7.24), encoded by rffH. Rhea 15226, 15227; KEGG R02328; MetaNetX MNXR99846.
- DTDPglucose => DTDP-4-dehydro-6-deoxy-D-glucose + H2O in the cytosol. DTDPglucose 4,6-dehydratase (EC 4.2.1.46), encoded by rffG. Rhea 17221, 17222; KEGG R06513; MetaNetX MNXR104761.
- DTDP-4-dehydro-6-deoxy-D-glucose + L-Glutamate => 2-Oxoglutarate + DTDP-4-amino-4,6-dideoxy-D-galactose in the cytosol. DTDP-4-amino-4,6-dideoxy-D-glucose transaminase (EC 2.6.1.59), encoded by rffA. Rhea 28633, 28632; KEGG R04438; MetaNetX MNXR104758.
- Acetyl-CoA + DTDP-4-amino-4,6-dideoxy-D-galactose => CoA + DTDP-4-acetamido-4,6-dideoxy-D-galactose + H+ in the cytosol. DTDP-4-amino-4,6-dideoxy-D-glucose acetyltransferase (EC 2.3.1.210), encoded by rffC. Rhea 34445, 34443; KEGG R10142; MetaNetX MNXR104757.
- D-Fructose 6-phosphate + L-Glutamine => D-Glucosamine 6-phosphate + L-Glutamate in the cytosol. Glutamine-fructose-6-phosphate transaminase (EC 2.6.1.16), encoded by glmS. MetaNetX MNXR100107.
- D-Glucosamine 1-phosphate <=> D-Glucosamine 6-phosphate in the cytosol. Phosphoglucosamine mutase (EC 5.4.2.10), encoded by glmM. Rhea 23427, 23425; KEGG R02060; MetaNetX MNXR102526.
- D-Glutamate <=> L-Glutamate in the cytosol. Glutamate racemase (EC 5.1.1.3), encoded by murI. Rhea 12813, 12814; KEGG R00260; MetaNetX MNXR100288.
- D-Glucose 1-phosphate + H+ + UTP => Diphosphate + UDPglucose in the cytosol. UTP-glucose-1-phosphate uridylyltransferase (irreversible) (EC 2.7.7.9, 2.7.7.64), encoded by galU. Rhea 19889, 19892; KEGG R00289; MetaNetX MNXR143121.
- H2O + 2 NAD+ + UDPglucose => 3 H+ + 2 NADH + UDP-D-glucuronate in the cytosol. UDPglucose 6-dehydrogenase (EC 1.1.1.22), encoded by ugd. Rhea 23598, 23599; KEGG R00286; MetaNetX MNXR141783.
- H2O + 1D-myo-Inositol 1-phosphate => Myo-Inositol + Phosphate in the cytosol. Myo-inositol 1-phosphatase (EC 3.1.3.25), encoded by suhB. Rhea 27670, 27671; KEGG R01185; MetaNetX MNXR101570.
- H2O + Undecaprenyl diphosphate => H+ + Phosphate + Undecaprenyl phosphate in the cytosol. Undecaprenyl-diphosphatase, encoded by ybjG or pgpB or uppP. Rhea 17069, 17070; MetaNetX MNXR105042.
- Undecaprenyl phosphate + Uridine 5''-diphospho-{beta}-4-deoxy-4-amino-L-arabinose => Undecaprenyl phosphate-4-amino-4-deoxy-L-arabinose + UDP in the cytosol. Undecaprenyl phosphate 4-amino-4-deoxy L-arabinose synthase, encoded by tauA. MetaNetX MNXR105134.
- H2O + Undecaprenyl diphosphate => H+ + Phosphate + Undecaprenyl phosphate in the periplasm. Undecaprenyl-diphosphatase (periplasm), encoded by pgpB or uppP or ybjG. Rhea 17069, 17070; MetaNetX MNXR105042.
- GDP-4-dehydro-6-deoxy-D-mannose => GDP-4-oxo-L-fucose in the cytosol. GDP-4-dehydro-6-deoxy-D-mannose epimerase (EC 5), encoded by fcl. MetaNetX MNXR100087.
- GDP-4-oxo-L-fucose + H+ + NADPH => GDP-L-fucose + NADP+ in the cytosol. GDP-4-oxo-L-fucose reductase (EC 1.1.1.271), encoded by fcl. MetaNetX MNXR100393.
- GDP-D-mannose + H2O => GDP + H+ + D-Mannose in the cytosol. GDP-mannose mannosyl hydrolase, encoded by wcaH. Rhea 28102, 28104; MetaNetX MNXR100091.
- GDP-D-mannose + H2O => GMP + 2 H+ + D-Mannose 1-phosphate in the cytosol. GDP-mannose phyrophosphatase (EC 3.6.1.-, 3.6.1.21), encoded by nudK. Rhea 27981, 27980; KEGG R00881; MetaNetX MNXR100092.
- GDP + H+ + D-Mannose 1-phosphate => GDP-D-mannose + Phosphate in the cytosol. Mannose-1-phosphate guanylyltransferase (GDP) (EC 2.7.7.22), encoded by cpsB. Rhea 12906, 12908; KEGG R00883; MetaNetX MNXR101376.
- GDP-D-mannose => GDP-4-dehydro-6-deoxy-D-mannose + H2O in the cytosol. GDP-D-mannose dehydratase (EC 4.2.1.47), encoded by gmd. Rhea 23823, 23822; KEGG R00888; MetaNetX MNXR100377.